Causal activity model. Organism: Enterococcus faecalis V583.

1. phosphoprotein phosphatase activity, enabled by ireP [direct assay: PMID 22045988, PMID 24080657]
   input: ireK [PMID 22045988]; ireB [PMID 24080657]; croS [PMID 29632091]
   part of: peptidoglycan-based cell wall biogenesis [PMID 24080657]
   directly negatively regulates (-) step 3 (ireK protein serine/threonine kinase activity) [direct assay: PMID 22045988, PMID 24080657]; step 7 (ireB protein-macromolecule adaptor activity) [mutant phenotype: PMID 24080657]
   indirectly negatively regulates (-) step 5 (croS phosphorelay sensor kinase activity) [mutant phenotype: PMID 29632091]
2. protein serine/threonine kinase activator activity, enabled by gpsB [mutant phenotype: PMID 37517789]
   input: ireK [PMID 37517789]
   part of: peptidoglycan-based cell wall biogenesis [GO_REF:0000024]
   directly positively regulates (+) step 3 (ireK protein serine/threonine kinase activity) [mutant phenotype: PMID 37517789]
3. protein serine/threonine kinase activity, enabled by ireK [direct assay: PMID 24080657, PMID 34672600]
   input: gpsB [PMID 37517789]; croS [PMID 29632091]; ireB [PMID 24080657]
   part of: peptidoglycan biosynthetic process [PMID 37688380, PMID 40272164]
   directly negatively regulates (-) step 7 (ireB protein-macromolecule adaptor activity) [direct assay, mutant phenotype: PMID 28808126, PMID 34672600, PMID 37688380]
   directly positively regulates (+) step 4 (gpsB protein-macromolecule adaptor activity) [direct assay, mutant phenotype: PMID 22045988, PMID 28808126, PMID 34672600]
   indirectly positively regulates (+) step 5 (croS phosphorelay sensor kinase activity) [mutant phenotype: PMID 29632091]
4. protein-macromolecule adaptor activity, enabled by gpsB [sequence similarity: GO_REF:0000024]
   part of: regulation of cell shape [GO_REF:0000104]
5. phosphorelay sensor kinase activity, enabled by croS [direct assay, mutant phenotype: PMID 14645279, PMID 29632091]
   input: EF_3289 [PMID 29632091]
   part of: phosphorelay signal transduction system [PMID 29632091]
   indirectly positively regulates (+) step 6 (EF_3289 DNA-binding transcription activator activity) [mutant phenotype: PMID 29632091]
6. DNA-binding transcription activator activity, enabled by EF_3289 [direct assay: PMID 35913163]
   part of: phosphorelay signal transduction system [PMID 35913163]
7. protein-macromolecule adaptor activity, enabled by ireB [direct assay: PMID 37688380]
   input: murA2 [PMID 37688380]; murA1 [PMID 37688380]
   part of: peptidoglycan biosynthetic process [PMID 28551334]
   directly negatively regulates (-) step 8 (murA1 UDP-N-acetylglucosamine 1-carboxyvinyltransferase activity) [direct assay: PMID 37688380]
   indirectly negatively regulates (-) step 9 (murA2 UDP-N-acetylglucosamine 1-carboxyvinyltransferase activity) [direct assay: PMID 37688380]
8. UDP-N-acetylglucosamine 1-carboxyvinyltransferase activity, enabled by murA1 [direct assay: PMID 40272164]
   part of: peptidoglycan biosynthetic process [PMID 40272164]
9. UDP-N-acetylglucosamine 1-carboxyvinyltransferase activity, enabled by murA2 [direct assay: PMID 22290954]
   part of: peptidoglycan-based cell wall biogenesis [PMID 35258319]

Gene products: EF_3289, croS, gpsB, ireB, ireK, ireP, murA1, murA2

Model: cell wall maintenance / biogenesis enabled by IreK (ENTFA)